ITPK1-AS1 (Homo sapiens): relations recorded in Comparative Toxicogenomics Database

ITPK1-AS1 is affected by chloropicrin [PMID 26352163]; crocidolite asbestos [PMID 29523930]; hydralazine [PMID 17183730]; methotrexate [PMID 24449571]; nickel atom [PMID 24768652]; sodium dodecyl sulfate [PMID 31734321]; temozolomide [PMID 31758290]; valproic acid [PMID 17183730].